SERPINB5: pathway-derived functional interactions
Reactome functional interaction network. Organism: Homo sapiens.

- SERPINB5 is acted on by [catalysis, expression control] TP63.
- SERPINB5 is acted on by [catalysis] TP53, TP73.
- SERPINB5 is acted on by [expression control] ESR1.